Pathway figure: Direct Sensing of Endothelial Oxidants by Vascular Endothelial Growth Factor Receptor-2 and c-Src
Paper: Direct Sensing of Endothelial Oxidants by Vascular Endothelial Growth Factor Receptor-2 and c-Src. Monica Lee, et al. PLoS One. 2011;6(12):e28454. PMC3228784, Figure 5
Candidate Homo sapiens genes, from OCR of the figure and alias matching: PIK3CA, PIK3R6, PIK3R4, MAPK12, MAPK14, PIK3R5, MAPK3, KDR, MAPK1, MAPK13, MAPK10, AKT1, AKT2, MAPK9, SRC, PIK3CD, AKT3, MAPK8, PIK3CB, PIK3CG, PLCG1, PIK3R3, MAPK11

Caption: (A) VEGF activation of VEGFR-2 and downstream PLCγ-1-ERK1/2 signaling pathway appears to be independent of ROS levels in ECs. (B) VEGF induces NADPH oxidase-derived ROS, which in turn oxidizes VEGFR-2 and c-Src. Thiol oxidation of these two tyrosine kinases appears to correlate with VEGF-induced activation of c-Src, and also with the sub-cellular colocalization and interaction between VEGFR-2 and c-Src. Dependence of VEGF-induced thiol oxidation and activation of c-Src on NADPH oxidase-derived ROS render downstream activation of PI3K-Akt redox-sensitive in HCAEC. In this model, VEGFR-2 and/or c-Src act as endothelial redox-sensors that determine whether downstream PI3K-Akt signaling pathway should be activated or not.
